Ligand: PHCCC
Type: synthetic organic

Targets:
mGlu1 receptor [GRM1] (allosteric modulator, positive, selective; human)
mGlu4 receptor [GRM4] (allosteric modulator, positive, non-selective; pEC50 4.5; human; obtained in the presence of L-AP4; PMID 14573382)
mGlu5 receptor [Grm5] (allosteric modulator, neutral; pKB 5.6; rat; PMID 29514854)
mGlu6 receptor [Grm6] (allosteric modulator, positive; pEC50 4.8; rat; PMID 18593581)